Reaction: 1-methyl-7H-xanthine (MNXM1106901) + O2 (MNXM735438) + H2O (WATER) = 1-methyluric acid (MNXM1372253) + H2O2 (MNXM732620)
Mass and charge balanced.

The same reaction in each source database:
- KEGG: 1-Methylxanthine + H2O + Oxygen <=> 1-Methyluric acid + Hydrogen peroxide
- VMH: O2 + Water + 1-Methylxanthine => Hydrogen peroxide + 1-Methyluric acid

Names: 1-methylxanthine:oxygen oxidoreductase; xanthine oxidase
EC numbers: 1.17.3.2 (xanthine oxidase)
Source identifiers: KEGG R07942, VMH 1MXOR
MetaNetX MNXR196091
